(S)-hydroxynitrile lyase (EC 4.1.2.47): catalytic mechanism

Hydroxynitrile lyases (HNLs) are important members of the alpha/beta-hydrolase superfamily, and they catalyze the cleavage of cyanohydrins into aldehyde (or ketone) and hydrocyanic acid (HCN). The release of HCN not only protects plant systems from herbivores and microbial attack, but also provides a nitrogen source for the biosynthesis of asparagine. The enzyme from Hevea brasiliensis tolerates aliphatic (including alpha,beta-unsaturated), aromatic and heterocyclic aldehydes, whereas the enzyme from Manihot esculenta catalyses the addition of hydrogen cyanide to aliphatic, aromatic, heteroaromatic aldehydes and methyl ketones. Both are specific to the S enantiomer. The overall reaction catalysed is very reversible and of importance to synthetic organic chemists.
Reference protein: (S)-hydroxynitrile lyase, HNL (P52704) of Hevea brasiliensis (Para rubber tree) (Siphonia brasiliensis)
Reaction: 2-hydroxy-2-methylpropanenitrile (CHEBI:15348) => acetone (CHEBI:15347) + hydrogen cyanide (CHEBI:18407)

Catalytic residues:
- Thr11 (Thr11 in PDB 1sc9 chain A, CATH 3.40.50.1820): electrostatic stabiliser, hydrogen bond donor
- His235 (His235 in PDB 1sc9 chain A, CATH 3.40.50.1820): hydrogen bond acceptor, hydrogen bond donor, proton acceptor, proton donor
- Lys236 (Lys236 in PDB 1sc9 chain A, CATH 3.40.50.1820): activator, electrostatic stabiliser, hydrogen bond donor, steric role
- Asp207 (Asp207 in PDB 1sc9 chain A, CATH 3.40.50.1820): electrostatic stabiliser, increase acidity, increase basicity
- Ser80 (Ser80 in PDB 1sc9 chain A, CATH 3.40.50.1820): electrostatic stabiliser, proton acceptor, proton donor, proton relay
- Cys81 (Cys81 in PDB 1sc9 chain A, CATH 3.40.50.1820): electrostatic stabiliser

Mechanism proposal 1 (rating 3 of 3): Although this mechanism utilises the traditional Ser-His-Asp triad of the alpha/beta-hydrolase superfamily, it proceeds via general acid/base catalysis, rather than nucleophilic attack of the serine.
Step 1. His235 (which is present as part of a Ser-His-Asp triad) deprotonates Ser80, deprotonates the hydroxide of the nitrile, initiating an elimination of the cyanate ion. Binding of the cyanohydrin causes a change in conformation of the Ser80, bringing it into hydrogen bonding distance of the His235. Cleavage of the C-C bond is facilitated by the stabilisation of the evolving negative charge by the positive charge of Lys236, which also shifts the pKa of His235 from 2.5 to 10 [PMID:14998991].
Step 2. The cyanate ion deprotonates His235. Upon protonation of the cyanide ion by His235, the hydrogen cyanide is displaced by water. The HCN leaves the active site first, followed by the aldehyde product.
Chemical components: bimolecular elimination, proton relay, proton transfer, native state of enzyme regenerated
References: Reaction Mechanism of Hydroxynitrile Lyases of the α/β-Hydrolase Superfamily (PMID:14998991); Structure of hydroxynitrile lyase fromManihot esculentain complex with substrates acetone and chloroacetone: implications for the mechanism of cyanogenesis (PMID:11173464); Molecular cloning of the full-length cDNA of (S)-hydroxynitrile lyase from Hevea brasiliensis. Functional expression in Escherichia coli and Saccharomyces cerevisiae and identification of an active site residue. (PMID:8621461); Mechanistic aspects of cyanogenesis from active-site mutant Ser80Ala of hydroxynitrile lyase from Manihot esculenta in complex with acetone cyanohydrin (PMID:11316882); Structural determinants of the enantioselectivity of the hydroxynitrile lyase from Hevea brasiliensis (PMID:17250917); A full picture of enzymatic catalysis by hydroxynitrile lyases from Hevea brasiliensis: protonation dependent reaction steps and residue-gated movement of the substrate and the product (PMID:25375265)
